alginate degradation

13 reactions in ModelSEED biochemistry, ordered through shared intermediates.

1. poly(alpha-L-guluronate) lyase (rxn18939): Polysaccharides-with-L-guluronates <=> H2O + CPD-12981. EC 4.2.2.11
2. unnamed reaction (rxn45454): CPD-12981 <=> 4-deoxy-L-erythro-hex-4-enopyranuronate. EC 4.2.2.26
3. alginate lyase I (rxn18953): Polysaccharides-mannuronate-residues <=> H2O + Oligosaccharides-4-deoxy-L-erythrohex. EC 4.2.2.3
4. RXN-12877.c (rxn23226): 5-keto-4-deoxyuronate => 5-Dehydro-4-deoxy-D-glucuronate. dG'0 -8.0 +/- 0.7 kcal/mol (eQuilibrator)
5. RXN-13034.c (rxn23333): H2O + Oligosaccharide-With-4-deoxy-D-gluc <=> 5-Dehydro-4-deoxy-D-glucuronate
6. RXN-13040.c (rxn23338): H+ + 5-keto-4-deoxyuronate + NADH-P-OR-NOP <=> 2-keto-3-deoxygluconate + NAD-P-OR-NOP
7. ATP:2-dehydro-3-deoxy-D-gluconate 6-phosphotransferase (rxn01123): ATP + 2-keto-3-deoxygluconate <=> ADP + H+ + 2-Keto-3-deoxy-6-phosphogluconate. EC 2.7.1.178, 2.7.1.45; dG'0 -3.6 +/- 1.5 kcal/mol (dGPredictor)
8. RXN-13040.c.metaexp.NADP_NADPH (rxn37174): NADPH + H+ + 5-keto-4-deoxyuronate <=> NADP + 2-keto-3-deoxygluconate
9. 2-Dehydro-3-deoxy-D-gluconate:NADP+ 6-oxidoreductase (rxn01125): NADP + 2-keto-3-deoxygluconate <=> NADPH + H+ + (4S,5S)-4,5-Dihydroxy-2,6-dioxohexanoate. EC 1.1.1.126
10. unnamed reaction (rxn44120): (4S,5S)-4,5-Dihydroxy-2,6-dioxohexanoate => 4-deoxy-L-erythro-hex-4-enopyranuronate. dG'0 -8.0 +/- 0.7 kcal/mol (eQuilibrator)
11. RXN-13040.c.metaexp.NAD_NADH (rxn37175): NADH + H+ + 5-keto-4-deoxyuronate <=> NAD + 2-keto-3-deoxygluconate
12. unnamed reaction (rxn41429): ALGINATE <=> 4-deoxy-alpha-L-erythro-hex-4-enopyranuronate-alpha-L-guluronate. EC 4.2.2.11
13. unnamed reaction (rxn45982): ALGINATE <=> 4-deoxy-alpha-L-erythro-hex-4-enopyranuronate-beta-D-mannuronate. EC 4.2.2.3

Classes: Polysaccharide Degradation; Polymeric Compound Degradation; Carbohydrate Degradation; Degradation/Utilization/Assimilation